A compound

[Properties]
* Formula: C27H41NO8
* Exact mass: 507.2832
* Mol weight: 507.62

[Classification]
* Phytochemical compounds > Alkaloids > Alkaloids derived by amination reactions > Terpenoid alkaloids

The compound described above: Deltaline
KEGG compound C08679
Also called: Aconitane-6,10-diol, 20-ethyl-4-methyl-7,8-(methylenebis(oxy))-, 1,14,16-trimethoxy-, 6-acetate, (1-alpha,6-beta,14-alpha,16-beta)-

[Cross-references]
* CAS: 6836-11-9
* PubChem: 10872
* KNApSAcK: C00001635
* NIKKAJI: J245.955H
